Organism: Homo sapiens
Source: CORUM
Cell line: HEK293 cells
Purification: electron microscopy; affinity technology
Reference: PMID 34969976

Subunits (2):
- CNGA3 (cyclic nucleotide gated channel subunit alpha 3): Cyclic nucleotide-gated channel alpha-3; 3 copies
- CNGB3 (cyclic nucleotide gated channel subunit beta 3): Cyclic nucleotide-gated channel beta-3

Complex: Cone photoreceptor cyclic nucleotide-gated channel
Synonyms: Cone CNG channel
Functions: signal transduction; visual perception; photoreceptor cell outer segment organization; cyclic nucleotide-activated monoatomic ion channel activity
